Pathway: pentose phosphate pathway
Organism: Stenotrophomonas maltophilia (strain K279a)

Class: Carbohydrate degradation

Sub-pathway: D-ribose 5-phosphate from D-ribulose 5-phosphate (non-oxidative stage)
Step 1 of 1: Ribose-5-phosphate isomerase A, gene rpiA (Smlt3868), UniProt B2FT30, EC 5.3.1.6
  aldehydo-D-ribose 5-phosphate = D-ribulose 5-phosphate [RHEA:14657]
  Function: Catalyzes the reversible conversion of ribose-5-phosphate to ribulose 5-phosphate.
  Evidence for the pathway: by sequence model
